Pathway: tetrahydrofolate interconversion
Organism: Homo sapiens (Human)

Class: One-carbon metabolism

Member: C-1-tetrahydrofolate synthase, cytoplasmic, gene MTHFD1, UniProt P11586, EC 1.5.1.5, 3.5.4.9, 6.3.4.3
  (6R)-5,10-methylene-5,6,7,8-tetrahydrofolate + NADP(+) => (6R)-5,10-methenyltetrahydrofolate + NADPH [RHEA:22812] PMID:10828945, PMID:18767138, PMID:1881876
  (6R)-5,10-methenyltetrahydrofolate + H2O = (6R)-10-formyltetrahydrofolate + H(+) [RHEA:23700] PMID:10828945, PMID:1881876
  (6S)-5,6,7,8-tetrahydrofolate + formate + ATP = (6R)-10-formyltetrahydrofolate + ADP + phosphate [RHEA:20221] PMID:18767138, PMID:1881876
  Location: Cytoplasm
  Function: Trifunctional enzyme that catalyzes the interconversion of three forms of one-carbon-substituted tetrahydrofolate: (6R)-5,10-methylene-5,6,7,8-tetrahydrofolate, 5,10-methenyltetrahydrofolate and (6S)-10-formyltetrahydrofolate (PubMed:10828945, PubMed:18767138, PubMed:1881876). These derivatives of tetrahydrofolate are differentially required in nucleotide and amino acid biosynthesis, (6S)-10-formyltetrahydrofolate being required for purine biosynthesis while (6R)-5,10-methylene-5,6,7,8-tetrahydrofolate is used for serine and methionine biosynthesis for instance (PubMed:18767138, PubMed:25633902).
  Evidence for the pathway: experimental (PMID:10828945, PMID:18767138, PMID:1881876)
Member: Monofunctional C1-tetrahydrofolate synthase, mitochondrial, gene MTHFD1L, UniProt Q6UB35, EC 6.3.4.3
  (6S)-5,6,7,8-tetrahydrofolate + formate + ATP => (6R)-10-formyltetrahydrofolate + ADP + phosphate [RHEA:20221] PMID:16171773
  Location: Mitochondrion
  Function: May provide the missing metabolic reaction required to link the mitochondria and the cytoplasm in the mammalian model of one-carbon folate metabolism complementing thus the enzymatic activities of MTHFD2.
  Evidence for the pathway: experimental (PMID:16171773)
Member: Bifunctional methylenetetrahydrofolate dehydrogenase/cyclohydrolase 2, mitochondrial, gene MTHFD2L, UniProt Q9H903, EC 1.5.1.15, 1.5.1.5, 3.5.4.9
  (6R)-5,10-methylene-5,6,7,8-tetrahydrofolate + NAD(+) = (6R)-5,10-methenyltetrahydrofolate + NADH [RHEA:22892]
  (6R)-5,10-methenyltetrahydrofolate + H2O = (6R)-10-formyltetrahydrofolate + H(+) [RHEA:23700]
  (6R)-5,10-methylene-5,6,7,8-tetrahydrofolate + NADP(+) = (6R)-5,10-methenyltetrahydrofolate + NADPH [RHEA:22812]
  Cofactors: Mg(2+)
  Location: Mitochondrion inner membrane; Peripheral membrane protein; Matrix side
  Function: Bifunctional mitochondrial folate-interconverting enzyme that has both NAD/NADP-dependent methylenetetrahydrofolate dehydrogenase and methenyltetrahydrofolate cyclohydrolase activities.
  Evidence for the pathway: by similarity
Member: Methylenetetrahydrofolate reductase (NADPH), gene MTHFR, UniProt P42898, EC 1.5.1.53
  (6R)-5,10-methylene-5,6,7,8-tetrahydrofolate + NADPH + H(+) => (6S)-5-methyl-5,6,7,8-tetrahydrofolate + NADP(+) [RHEA:19817] PMID:25736335, PMID:29891918
  Cofactors: FAD
  Regulation: Allosterically regulated by S-adenosylmethionine (SAM).
  Function: Catalyzes the conversion of 5,10-methylenetetrahydrofolate to 5-methyltetrahydrofolate, a cosubstrate for homocysteine remethylation to methionine (PubMed:29891918). Represents a key regulatory connection between the folate and methionine cycles (Probable).
  Evidence for the pathway: curator inference (PMID:29891918)
Member: Serine hydroxymethyltransferase, cytosolic, gene SHMT1, UniProt P34896, EC 2.1.2.1
  (6R)-5,10-methylene-5,6,7,8-tetrahydrofolate + glycine + H2O <=> (6S)-5,6,7,8-tetrahydrofolate + L-serine [RHEA:15481] PMID:24698160, PMID:30035852, PMID:38996576
  L-allo-threonine => acetaldehyde + glycine [RHEA:26209] PMID:38615009
  L-threonine => acetaldehyde + glycine [RHEA:19625] PMID:38615009
  (3S)-3-hydroxy-N(6),N(6),N(6)-trimethyl-L-lysine => 4-(trimethylamino)butanal + glycine [RHEA:79695] PMID:38615009
  L-threo-3-phenylserine => benzaldehyde + glycine [RHEA:21712]
  (6R)-5,10-methenyltetrahydrofolate + H2O => (6S)-5-formyl-5,6,7,8-tetrahydrofolate + H(+) [RHEA:34767]
  Cofactors: pyridoxal 5'-phosphate
  Regulation: Inhibited by tetrahydrofolate concentrations above 40 uM (PubMed:24698160). RNA binding specifically inhibits the SHMT1-catalyzed serine cleavage reaction, thereby promoting the glycine-to-serine conversion in the cytosol and consequently increasing the tetrahydrofolate (THF) and serine pools available for mitochondrial SHMT2-dependent one-carbon metabolism (PubMed:38996576). RNA binding induces a conformational reorganization of SHMT1 tetrameric subunits, resulting in distinct combinations of open and closed active site conformations (PubMed:38996576).
  Location: Cytoplasm. Nucleus
  Evidence for the pathway: experimental (PMID:24698160, PMID:30035852, PMID:38996576)
Member: Serine hydroxymethyltransferase, mitochondrial, gene SHMT2, UniProt P34897, EC 2.1.2.1
  (6S)-5,6,7,8-tetrahydrofolate + L-serine => (6R)-5,10-methylene-5,6,7,8-tetrahydrofolate + glycine + H2O [RHEA:15481] PMID:24075985, PMID:25619277, PMID:29364879, PMID:33015733
  Cofactors: pyridoxal 5'-phosphate
  Regulation: Hydroxymethyltransferase is inhibited by succinylation at Lys-280.
  Location: Mitochondrion. Mitochondrion matrix, mitochondrion nucleoid. Mitochondrion inner membrane. Cytoplasm. Nucleus
  Evidence for the pathway: curator inference (PMID:25619277, PMID:33015733)
